MNXR101789: reaction in the MetaNetX namespace

Reaction: 12 CO2 + 24 NADP(+) + Alpha meroacid ACP + 11 acyl carrier protein + 13 H2O = hexacosanoate + 12 carboxyacetyl-[acyl-carrier protein] + 24 NADPH
Not balanced or not checked.

The same reaction in each source database:
- BiGG MYCSacp50: 11 Acyl carrier protein + 12 CO2 CO2 + 13 H2O H2O + 24 Nicotinamide adenine dinucleotide phosphate + Alpha meroacid ACP = 33 H+ + 12 Malonyl-[acyl-carrier protein] + 24 Nicotinamide adenine dinucleotide phosphate - reduced + Hexacosanoate  n C260  C26H51O2
